Equation: cyclohexane-1-carbonyl-CoA + NADP(+) = cyclohex-1-ene-1-carbonyl-CoA + NADPH + H(+)
Participants:
- cyclohexane-1-carbonyl-CoA [cyclohexane-1-carbonyl-CoA(4−)]: CHEBI:76271; formula C28H42N7O17P3S, charge -4; SMILES CC(C)(COP(=O)([O-])OP(=O)([O-])OC[C@H]1O[C@@H](n2cnc3c(N)ncnc32)[C@H](O)[C@@H]1OP(=O)([O-])[O-])[C@@H](O)C(=O)NCCC(=O)NCCSC(=O)C1CCCCC1
- NADP(+) [NADP(3−)]: CHEBI:58349; formula C21H25N7O17P3, charge -3; SMILES NC(=O)c1ccc[n+]([C@@H]2O[C@H](COP(=O)([O-])OP(=O)([O-])OC[C@H]3O[C@@H](n4cnc5c(N)ncnc54)[C@H](OP(=O)([O-])[O-])[C@@H]3O)[C@@H](O)[C@H]2O)c1
- cyclohex-1-ene-1-carbonyl-CoA [cyclohex-1-ene-1-carbonyl-CoA(4−)]: CHEBI:76270; formula C28H40N7O17P3S, charge -4; SMILES CC(C)(COP(=O)([O-])OP(=O)([O-])OC[C@H]1O[C@@H](n2cnc3c(N)ncnc32)[C@H](O)[C@@H]1OP(=O)([O-])[O-])[C@@H](O)C(=O)NCCC(=O)NCCSC(=O)C1=CCCCC1
- NADPH [NADPH(4−)]: CHEBI:57783; formula C21H26N7O17P3, charge -4; SMILES NC(=O)C1=CN([C@@H]2O[C@H](COP(=O)([O-])OP(=O)([O-])OC[C@H]3O[C@@H](n4cnc5c(N)ncnc54)[C@H](OP(=O)([O-])[O-])[C@@H]3O)[C@@H](O)[C@H]2O)C=CC1
- H(+) [hydron]: CHEBI:15378; formula H, charge 1; SMILES [H+]
Reaction SMILES (left to right): CC(C)(COP(=O)([O-])OP(=O)([O-])OC[C@H]1O[C@@H](N2C=NC3=C2N=CN=C3N)[C@H](O)[C@@H]1OP(=O)([O-])[O-])[C@@H](O)C(=O)NCCC(=O)NCCSC(=O)C1CCCCC1.NC(=O)C1=CC=C[N+]([C@@H]2O[C@H](COP(=O)([O-])OP(=O)([O-])OC[C@H]3O[C@@H](N4C=NC5=C4N=CN=C5N)[C@H](OP(=O)([O-])[O-])[C@@H]3O)[C@@H](O)[C@H]2O)=C1>>CC(C)(COP(=O)([O-])OP(=O)([O-])OC[C@H]1O[C@@H](N2C=NC3=C2N=CN=C3N)[C@H](O)[C@@H]1OP(=O)([O-])[O-])[C@@H](O)C(=O)NCCC(=O)NCCSC(=O)C1=CCCCC1.NC(=O)C1=CN([C@@H]2O[C@H](COP(=O)([O-])OP(=O)([O-])OC[C@H]3O[C@@H](N4C=NC5=C4N=CN=C5N)[C@H](OP(=O)([O-])[O-])[C@@H]3O)[C@@H](O)[C@H]2O)C=CC1.[H+]
Status: approved, chemically balanced.

Enzymes curated in Swiss-Prot (1 proteins, 1 organisms):
- Streptomyces collinus: chcA (P95727; physiological direction right-to-left; experimental; PMID:10973220, PMID:1597409, PMID:8955309)

Literature: PMID:1597409, PMID:8955309

Enzyme classification: EC 1.3.1.120, cyclohexane-1-carbonyl-CoA reductase (NADP(+))
Cross-references: MetaCyc RXN-20430; KEGG R12453
Rhea entry RHEA:59988.
